Reaction: (1S,4R)-isodihydrocarvone (MNXM1863) = (1S,2S,4R)-isodihydrocarveol (MNXM4907)
Not balanced or not checked.
Compounds:
- (1S,4R)-isodihydrocarvone (MNXM1863; chebi:166), C10H16O, charge 0, SMILES C=C(C)[C@@H]1CC[C@H](C)C(=O)C1
- (1S,2S,4R)-isodihydrocarveol (MNXM4907; chebi:50233), C10H18O, charge 0, SMILES C=C(C)[C@@H]1CC[C@H](C)[C@@H](O)C1

The same reaction in each source database:
- ModelSEED: (1S,2S,4R)-Iso-dihydrocarveol = 2 H+ + (1S,4R)-Iso-dihydrocarvone

Names: menth-8-en-2-ol:NAD+ oxidoreductase; (1S,2S,4R)-iso-dihydrocarveol dehydrogenase; R06382; dihydrocarveol dehydrogenase
EC numbers: 1.1.1.296 (dihydrocarveol dehydrogenase)
Source identifiers: ModelSEED rxn04248
MetaNetX MNXR134624
